Reaction: L-Homocysteine + Betaine <-> L-Methionine + N,N-Dimethylglycine (SABIO-RK)
Pathways: Cysteine and methionine metabolism; Glycine, Serine and Threonine metabolism; Metabolic pathways
KEGG Reaction: R02821
MetaNetX Reaction: MNXR96250
Rhea Reaction: 22339
MetaCyc Reaction: 2.1.1.5-RXN

Homo sapiens: betaine---homocysteine S-methyltransferase (EC 2.1.1.5), BHMT (Q93088). Source: Human hepatic methionine biosynthesis. Purification and characterization of betaine:homocysteine S-methyltransferase (PMID 7174675).
  L-Homocysteine + Betaine => N,N-Dimethylglycine + L-Methionine; tissue liver; rate law Michaelis-Menten; pH 7.4, 37 °C; Km(Betaine) 0.0001 M, concentration(L-Homocysteine) 0.01 M, concentration(Betaine) 2.5e-05 to 0.0025 M
  L-Homocysteine + Betaine => L-Methionine + N,N-Dimethylglycine; tissue liver; rate law Michaelis-Menten; pH 7.4, 37 °C; Km(L-Homocysteine) 0.00012 M, concentration(L-Homocysteine) 5e-05 to 0.1 M, concentration(Betaine) 0.0025 M
  L-Homocysteine + Betaine => N,N-Dimethylglycine + L-Methionine; tissue liver; inhibited by 3,3-Dimethylbutanoate; rate law Competitive inhibition; pH 7.4, 37 °C; concentration(3,3-Dimethylbutanoate) 0 to 0.05 M, concentration(L-Homocysteine) 0.01 M, Km(Betaine) 0.0001 M, Ki(3,3-Dimethylbutanoate) 0.00045 M, concentration(unknown compound) 0.0018 mg/ml, concentration(Betaine) 0 to 0.0025 M
  Betaine + L-Homocysteine => N,N-Dimethylglycine + L-Methionine; tissue liver; inhibited by Isovaleric acid; rate law Competitive inhibition; pH 7.4, 37 °C; concentration(L-Homocysteine) 0.01 M, concentration(Isovaleric acid) 0 to 0.05 M, Ki(Isovaleric acid) 0.0003 M, concentration(Betaine) 0 to 0.0025 M, concentration(unknown compound) 0.0018 mg/ml, Km(Betaine) 0.0001 M